OptFlux repository model iCY1106: Metabolism of other amino acids:Phosphonate and phosphinate metabolism
Organism: an organism that the file does not name
2 reactions and 2 genes.

- phosphoryl-ethanolamine + CTP C9H12N3O14P3 → diphosphate + cdp-ethanolamine in the cytoplasm. ethanolamine-phosphate cytidylyltransferase (EC 2.7.7.14), encoded by MA-184-154.
- 3 H+ + 1,2-Diacyl-sn-glycerol + cdp-ethanolamine → cytidine-5'-monophosphate + phosphatidylethanolamine in the cytoplasm. ethanolaminephosphotransferase (EC 2.7.8.1), encoded by MA-090-73.

Genes: MA-184-154, MA-090-73